# Icotinib
KEGG drug D11251

Properties:
- Formula: C22H21N3O4
- Exact mass: 391.1532
- Mol weight: 391.4198

Efficacy:
- Antineoplastic, Receptor tyrosine kinase inhibitor

Targets:
- EGFR

Pathways of the targets:
- EGFR tyrosine kinase inhibitor resistance (hsa01521)
- Pathways in cancer (hsa05200)

Class:
- Antineoplastic
- DG01918  Tyrosine kinase inhibitor
- DG01917  Receptor tyrosine kinase inhibitor
- DG03162  EGFR inhibitor

Classification:
- Anatomical Therapeutic Chemical (ATC) classification > L ANTINEOPLASTIC AND IMMUNOMODULATING AGENTS > L01 ANTINEOPLASTIC AGENTS > L01E PROTEIN KINASE INHIBITORS > L01EB Epidermal growth factor receptor (EGFR) tyrosine kinase inhibitors > L01EB08 Icotinib
- Drug groups > Antineoplastic > DG01918  Tyrosine kinase inhibitor > DG01917  Receptor tyrosine kinase inhibitor > DG03162  EGFR inhibitor
- Target-based classification of drugs > Protein kinases > Receptor tyrosine kinases (RTK) > EGFR family > EGFR

Comment:
- ATC code: L01EB08

Cross-references:
- CAS: 610798-31-7
- PubChem: 384585229
